Ferroptosis related pathways activation
Key event 2241, AOP-Wiki

Level of organisation: Cellular
Upstream events: Increase, Oxidative Stress
Downstream events: increased，Vascular endothelial dysfunction

Part of:
- Adverse outcome pathway of PFAS-induced vascular disrupting effects  via activating oxidative stress related pathways (AOP 538, as key event)